Relations of Homo sapiens LRRC4 in Comparative Toxicogenomics Database, through Pathway Commons
Gene-to-gene relations here were derived automatically, often by joining two papers through a shared chemical. They need not mean that one gene acts on the other.

LRRC4 has its expression controlled by NOG [PMID 27188386].
LRRC4 is affected by 17beta-estradiol [PMID 22217510, 31614463, 36828454]; CGP 52608 [PMID 28238834]; S-(1,2-dichlorovinyl)-L-cysteine [PMID 35811015]; benzo[a]pyrene [PMID 27901495]; bisphenol A [PMID 36828454]; carbamazepine [PMID 25979313]; dimethyl sulfoxide [PMID 24834073]; dioxygen [PMID 26516004]; dorsomorphin [PMID 27188386]; entinostat [PMID 26272509, 27188386]; folic acid [PMID 21867686]; hydroquinone O-beta-D-glucopyranoside [PMID 17103032]; kojic acid [PMID 16595896]; lipopolysaccharide [PMID 35811015]; norethisterone acetate [PMID 22217510]; sodium arsenite [PMID 34032870]; sunitinib [PMID 31533062]; trichostatin A [PMID 24935251, 26272509, 27188386]; triclosan [PMID 30510588]; valproic acid [PMID 23179753, 24383497, 24935251, 25979313, 26272509, 27188386 and 1 more]; zearalenone [PMID 36828454].
LRRC4 is in a complex with RORA.